Equation: N,N,N-trimethylglycyl-CoA + H2O = glycine betaine + CoA + H(+)
Left side:
- N,N,N-trimethylglycyl-CoA [N,N,N-trimethylglycyl-CoA(3−)]: CHEBI:85405; formula C26H42N8O17P3S, charge -3; SMILES CC(C)(COP(=O)([O-])OP(=O)([O-])OC[C@H]1O[C@@H](n2cnc3c(N)ncnc32)[C@H](O)[C@@H]1OP(=O)([O-])[O-])[C@@H](O)C(=O)NCCC(=O)NCCSC(=O)C[N+](C)(C)C
- H2O [water]: CHEBI:15377; formula H2O, charge 0; SMILES O
Right side:
- glycine betaine: CHEBI:17750; formula C5H11NO2, charge 0; SMILES C[N+](C)(C)CC(=O)[O-]
- CoA [coenzyme A(4−)]: CHEBI:57287; formula C21H32N7O16P3S, charge -4; SMILES CC(C)(COP(=O)([O-])OP(=O)([O-])OC[C@H]1O[C@@H](n2cnc3c(N)ncnc32)[C@H](O)[C@@H]1OP(=O)([O-])[O-])[C@@H](O)C(=O)NCCC(=O)NCCS
- H(+) [hydron]: CHEBI:15378; formula H, charge 1; SMILES [H+]
Reaction SMILES (left to right): CC(C)(COP(=O)([O-])OP(=O)([O-])OC[C@H]1O[C@@H](N2C=NC3=C2N=CN=C3N)[C@H](O)[C@@H]1OP(=O)([O-])[O-])[C@@H](O)C(=O)NCCC(=O)NCCSC(=O)C[N+](C)(C)C.[H]O[H]>>C[N+](C)(C)CC(=O)[O-].CC(C)(COP(=O)([O-])OP(=O)([O-])OC[C@H]1O[C@@H](N2C=NC3=C2N=CN=C3N)[C@H](O)[C@@H]1OP(=O)([O-])[O-])[C@@H](O)C(=O)NCCC(=O)NCCS.[H+]
Status: approved, chemically balanced.
Specific form of: an acyl-CoA + H2O = a carboxylate + CoA + H(+) (RHEA:70423)

Enzymes curated in Swiss-Prot (5 proteins, 5 organisms):
- Pseudomonas aeruginosa (strain ATCC 15692 / DSM 22644 / CIP 104116 / JCM 14847 / LMG 12228 / 1C / PRS 101 / PAO1): cdhB (Q9HTH9; physiological direction left-to-right; experimental; PMID:24240508)
- Rhizobium meliloti (strain 1021) (Ensifer meliloti) (Sinorhizobium meliloti): bcoE-bcoF (Q92NF5; physiological direction left-to-right; experimental; PMID:30670548)
- Agrobacterium fabrum (strain C58 / ATCC 33970) (Agrobacterium tumefaciens (strain C58)): Atu5344 (Q7D3B2; by similarity)
- Rhizobium sp: Rs-cdh (D7UNT2; physiological direction left-to-right; by similarity)
- Ruegeria pomeroyi (strain ATCC 700808 / DSM 15171 / DSS-3) (Silicibacter pomeroyi): SPO1436 (Q5LTH8; by similarity)

Literature: PMID:19406895, PMID:24240508, PMID:30670548

Enzyme classification: EC 3.1.2.33, betainyl-CoA thioesterase
Gene Ontology function: GO:0016289 acyl-CoA hydrolase activity
Cross-references: MetaCyc RXN-22883
Rhea entry RHEA:45716.
